# Phosphatidylethanolamine Biosynthesis PE(11M5/9D3) (SMP0030379, PW031261)

Organism: Homo sapiens
Category: Metabolite Pathway / Metabolic

## Description
Phosphatidylethanolamines (PE) are a class of phospholipids that incorporate a phosphoric acid headgroup into a diacylglycerol backbone. They are the second most abundant phospholipid in eukaryotic cell membranes, and contrary to phosphatidylcholine, it is concentrated with phosphatidylserine in the cell membrane's inner leaflet. In Homo sapiens, there exist two phosphatidylethanolamine biosynthesis pathways. In the visualization, all enzymes that are dark green in colour are membrane-localized. The first pathway synthesizes phosphatidylethanolamine from ethanolamine via the Kennedy pathway. First, the cytosol-localized enzyme choline/ethanolamine kinase catalyzes the conversion of choline into phosphocholine. Second, choline-phosphate cytidylyltransferase, localized to the endoplasmic reticulum membrane, catalyzes the conversion of phosphocholine to CDP-choline. Last, choline/ethanolaminephosphotransferase catalyzes phosphatidylcholine biosynthesis from CDP-choline. It requires either magnesium or manganese ions as cofactors. Phosphatidylethanolamine is also synthesized from phosphatidylserine at the mitochondrial inner membrane by phosphatidylserine decarboxylase. Phosphatidylserine, itself, is synthesized using a base-exchange reaction with phosphatidylcholine. This reaction is catalyzed by phosphatidylserine synthase which is located in the endoplasmic reticulum membrane.

## Reactions
1. PC(11M5/9D3) + L-Serine => PS(11M5/9D3) + Choline; catalysed by Phosphatidylserine synthase 1 (PTDSS1); EC 2.7.8.-
2. PS(11M5/9D3) => Carbon dioxide + PE(11M5/9D3); catalysed by Phosphatidylserine decarboxylase proenzyme (PISD)
3. Ethanolamine + Adenosine triphosphate => Adenosine diphosphate + Hydrogen Ion + O-Phosphoethanolamine; catalysed by Choline kinase alpha (CHKA); EC 2.7.1.82
4. Cytidine triphosphate + O-Phosphoethanolamine => CDP-Ethanolamine + Pyrophosphate; catalysed by Ethanolamine-phosphate cytidylyltransferase (PCYT2); EC 2.7.7.14
5. CDP-Ethanolamine + DG(11M5/9D3/0:0) => Cytidine monophosphate + PE(11M5/9D3); catalysed by Choline/ethanolaminephosphotransferase 1 (CEPT1)

## Linked pathways
Phosphatidylcholine Biosynthesis via PC(11M5/9D3)

## Proteins
Phosphatidylserine synthase 1 (PTDSS1, P48651); Phosphatidylserine decarboxylase proenzyme (PISD, Q9UG56); Ethanolamine-phosphate cytidylyltransferase (PCYT2, Q99447); Choline/ethanolaminephosphotransferase 1 (CEPT1, Q9Y6K0); Choline kinase alpha (CHKA, P35790)

## Metabolites
Adenosine diphosphate; Adenosine triphosphate; CDP-Ethanolamine; Carbon dioxide; Choline; Cytidine monophosphate; Cytidine triphosphate; DG(11M5/9D3/0:0); Ethanolamine; Hydrogen Ion; L-Serine; O-Phosphoethanolamine; PC(11M5/9D3); PE(11M5/9D3); PS(11M5/9D3); Pyrophosphate

## References
PMID 22791820, PMID 10893425, PMID 19915674, PMID 1618328, PMID 16554811, PMID 15489334, PMID 9083101, PMID 14702039